Netilmicin
Oryctolagus cuniculus, Comparative Toxicogenomics Database, MeSH D009428

Effects on cell and tissue processes:
- Diltiazem inhibits the reaction [Netilmicin results in decreased glomerular filtration], in Kidney Glomerulus (PMID 8239586)
- Netilmicin results in decreased glomerular filtration, in Kidney Glomerulus (PMID 8239586)
